Negative regulation of FGFR3 signaling

Organism: Homo sapiens
Source: Reactome R-HSA-5654732

Once activated, the FGFR signaling pathway is regulated by numerous negative feedback mechanisms. These include downregulation of receptors through CBL-mediated ubiquitination and endocytosis, ERK-mediated inhibition of FRS2-tyrosine phosphorylation and the attenuation of ERK signaling through the action of dual-specificity phosphatases, IL17RD/SEF, Sprouty and Spred proteins. A number of these inhibitors are themselves transcriptional targets of the activated FGFR pathway.
References, PMID: 11997436, 20940169, 18452557, 12815057

Parent pathway: Signaling by FGFR3
Sub-pathways:
- Spry regulation of FGF signaling

Steps, following the curated links (steps without a link are placed after those that make their inputs):

Step 1: p-CBL:GRB2 binds p-FRS2:activated FGFR3
Reaction: Activated FGFR3:p-FRS2:p-PTPN11 [plasma membrane] + p-Y371-CBL:GRB2 [cytosol] => Activated FGFR3:p-FRS2:p-PTPN11:p-CBL:GRB2 [plasma membrane]
The ubiquitin ligase CBL exists in a complex with GRB2 and is recruited to tyrosine-phosphorylated FRS2 after FGF stimulation. In addition to promoting the ubiquitination, endocytosis, and degradation of the activated receptor complex, recruitment of the p-CBL:GRB2 complex seems to attenuate FGFR signaling by competing with GRB2:SOS1 for binding to the direct GRB2-binding sites on p-FRS2.
Where:
  Activated FGFR3:p-FRS2:p-PTPN11 = complex of Activated FGFR3:p-FRS2, p-Y542,Y580-PTPN11
  Activated FGFR3:p-FRS2 = complex of Activated FGFR3, p-6Y-FRS2(1-508)
  Activated FGFR3 = any of Activated FGFR3b homodimer, Activated FGFR3c homodimer
  Activated FGFR3b homodimer = complex of 2 FGFR3b-binding FGFs, HS, 2 p-6Y-FGFR3b
  FGFR3b-binding FGFs = any of FGF1, FGF8-1, FGF9, FGF17-1, FGF18, FGF20
  HS = heparan sulfate
  p-6Y-FGFR3b: with O4'-phospho-L-tyrosine at 579, O4'-phospho-L-tyrosine at 649, O4'-phospho-L-tyrosine at 650, O4'-phospho-L-tyrosine at 726, O4'-phospho-L-tyrosine at 762, O4'-phospho-L-tyrosine at 772
  Activated FGFR3c homodimer = complex of 2 FGFR3c-binding FGFs, HS, 2 p-6Y-FGFR3c
  FGFR3c-binding FGFs = any of FGF1, FGF2(143-288), FGF4, FGF5-1, FGF8-1, FGF9, FGF16, FGF17-1, FGF18, FGF20, GalNAc-T178-FGF23(25-251)
  GalNAc-T178-FGF23(25-251): with O-(N-acetylamino)galactosyl-L-threonine at 178
  p-6Y-FGFR3c: with O4'-phospho-L-tyrosine at 577, O4'-phospho-L-tyrosine at 647, O4'-phospho-L-tyrosine at 648, O4'-phospho-L-tyrosine at 724, O4'-phospho-L-tyrosine at 760, O4'-phospho-L-tyrosine at 770
  p-6Y-FRS2(1-508): with O4'-phospho-L-tyrosine at 436, O4'-phospho-L-tyrosine at 196, O4'-phospho-L-tyrosine at 306, O4'-phospho-L-tyrosine at 349, O4'-phospho-L-tyrosine at 392, O4'-phospho-L-tyrosine at 471
  p-Y542,Y580-PTPN11: with O4'-phospho-L-tyrosine at 542, O4'-phospho-L-tyrosine at 580
  p-Y371-CBL:GRB2 = complex of p-Y371-CBL, GRB2-1
  p-Y371-CBL: with O4'-phospho-L-tyrosine at 371
  Activated FGFR3:p-FRS2:p-PTPN11:p-CBL:GRB2 = complex of Activated FGFR3:p-FRS2:p-PTPN11, p-Y371-CBL:GRB2
References, PMID: 11997436
Follows, from another pathway: Activated FGFR3 phosphorylates PPTN11 (in FRS-mediated FGFR3 signaling)
Leads to: step 2

Step 2: CBL ubiquitinates FRS2 and FGFR3
Reaction: Activated FGFR3:p-FRS2:p-PTPN11:p-CBL:GRB2 [plasma membrane] + ubiquitin [cytosol] => Ub-Activated FGFR3 complex:Ub-p-FRS2 [plasma membrane]
Catalysed by: Activated FGFR3:p-FRS2:p-PTPN11:p-CBL:GRB2 [plasma membrane], ubiquitin protein ligase activity (EC 2.3.2.-)
Grb2 bound to tyrosine phosphorylated FRS2 forms a ternary complex with Cbl through the binding of the SH3 domains of Grb2 to a proline rich region in Cbl. Grb2-mediated recruitment of Cbl results in ubiquitination of FGFR and FRS2. Cbl is a multidomain protein that posses an intrinsic ubiquitin ligase activity and also functions as a platform for recruitment of a variety of signaling proteins. Multiple mechanisms appear to be required for downregulation of FGFR, as internalization of the receptor is reduced but not abolished if recruitment of CBL to FRS2 is compromised by mutation of GRB2-binding sites.
Where:
  ubiquitin = any of RPS27A(1-76), UBA52(1-76), UBB(1-76), UBB(77-152), UBB(153-228), UBC(1-76), UBC(77-152), UBC(153-228), UBC(229-304), UBC(305-380), UBC(381-456), UBC(457-532), UBC(533-608), UBC(609-684)
  Ub-Activated FGFR3 complex:Ub-p-FRS2 = complex of Activated FGFR3:p-FRS2:p-PTPN11:p-CBL:GRB2, ubiquitin
References, PMID: 11997436, 12815057

Step 3: Activated ERK1/2 threonine-phosphorylates FGFR3-associated FRS2
Reaction: Activated FGFR3:FRS2 [plasma membrane] + 8 ATP [cytosol] => 8 ADP [cytosol] + Activated FGFR3:p-8T-FRS2 [plasma membrane]
Catalysed by: p-ERK dimer [cytosol], MAP kinase activity (EC 2.7.11.24)
FRS2 has 8 canonical MAPK phosphorylation sites which are phosphorylated by activated ERK1/2 after FGF stimulation. Phosphorylation of these 8 threonine residues counteracts the activating effect of tyrosine phosphorylation of FRS2, although the exact mechanism for this negative regulation is not known. Expression of a version of FRS2 in which the 8 threonine residues are mutated to valine results in enhanced tyrosine phosphorylation of FRS2, enhanced GRB2-SOS1 recruitment and a more sustained MAPK response. The 8 threonine residues are not conserved in FRS3; as a result, signaling through FRS3 complexes do not appear to be subject to this downregulation.
Where:
  Activated FGFR3:FRS2 = complex of Activated FGFR3, FRS2
  Activated FGFR3:p-8T-FRS2 = complex of p-8T-FRS2, Activated FGFR3
  p-8T-FRS2: with O-phospho-L-threonine at 132, O-phospho-L-threonine at 135, O-phospho-L-threonine at 138, O-phospho-L-threonine at 376, O-phospho-L-threonine at 452, O-phospho-L-threonine at 455, O-phospho-L-threonine at 458, O-phospho-L-threonine at 463
  p-ERK dimer = any of phospho-ERK-1 dimer, p-T185,Y187 MAPK1 dimer
  phospho-ERK-1 dimer = complex of 2 p-T202,Y204-MAPK3
  p-T202,Y204-MAPK3: with O-phospho-L-threonine at 202, O4'-phospho-L-tyrosine at 204
  p-T185,Y187 MAPK1 dimer = complex of 2 p-T185,Y187-MAPK1
  p-T185,Y187-MAPK1: with O-phospho-L-threonine at 185, O4'-phospho-L-tyrosine at 187
References, PMID: 19652666, 18452557, 12419216, 12974390
Follows, from another pathway: p-T,Y MAPKs dimerize (in Frs2-mediated activation)

Participating genes (sub-pathways included) (29): BRAF, CBL, FGF1, FGF16, FGF17, FGF18, FGF2, FGF20, FGF23, FGF4, FGF5, FGF8, FGF9, FGFR3, FRS2, GRB2, MAPK1, MAPK3, MKNK1, PPP2CA, PPP2CB, PPP2R1A, PTPN11, RPS27A, SPRY2, SRC, UBA52, UBB, UBC